ebselen
Sus scrofa, Comparative Toxicogenomics Database, MeSH C042986

Interactions in context:
- ebselen results in decreased activity of [ATP4A protein binds to ATP4B protein] (PMID 7590103)
